FATE1: innate immunity interactions
Curated in InnateDB. Organism: Homo sapiens.

AQP9 interacts with FATE1 (physical association). two hybrid, PMID 25416956
BCL2L2 interacts with FATE1 (physical association). two hybrid, PMID 25416956
BNIP2 interacts with FATE1 (physical association). two hybrid, PMID 25416956
BNIP3 interacts with FATE1 (physical association). two hybrid, PMID 25416956
BNIP3L interacts with FATE1 (physical association). two hybrid, PMID 25416956
FATE1 interacts with BIK (physical association). two hybrid, PMID 21516116; two hybrid, PMID 25416956